Automatic matches of the figure's words to Homo sapiens gene names (unchecked): TSC2, TSC1, TBC1D7, MST1, SAV1, LATS2, LATS1, TEAD1, TEAD4, TEAD2, TEAD3

Caption: NF2/Merlin regulates the Hippo and mTORC1 signaling pathway in PM, thereby influencing cellular growth and tumor progression
Paper: Pleural Mesothelioma: Pathogenesis, Diagnosis, Treatment, Prognosis, and Survival. Libo Zhang, et al. MedComm (2020). 2025 Sep;6(9). PMC12402622, F4
Pathway figure: Pleural Mesothelioma: Pathogenesis, Diagnosis, Treatment, Prognosis, and Survival
